RHEA:75559: erinacol + reduced [NADPH--hemoprotein reductase] + O2 = cyathadiol + oxidized [NADPH--hemoprotein reductase] + H2O + H(+)

Left side:
- erinacol: CHEBI:194345; formula C20H32O, charge 0; SMILES CC1=C[C@H](O)[C@]2(C)CC[C@@]3(C)CCC(C(C)C)=C3[C@H]2CC1
- reduced [NADPH--hemoprotein reductase]: GENERIC:11964; reactive part FMNH2 (CHEBI:57618)
- O2 [dioxygen]: CHEBI:15379; formula O2, charge 0; SMILES O=O
Right side:
- cyathadiol: CHEBI:194346; formula C20H32O2, charge 0; SMILES CC(C)C1=C2[C@H]3CCC(CO)=C[C@H](O)[C@]3(C)CC[C@@]2(C)CC1
- oxidized [NADPH--hemoprotein reductase]: GENERIC:11965; reactive part FMN (CHEBI:58210)
- H2O [water]: CHEBI:15377; formula H2O, charge 0; SMILES O
- H(+) [hydron]: CHEBI:15378; formula H, charge 1; SMILES [H+]
Reaction SMILES (left to right): [H][C@]12CCC(C)=C[C@H](O)[C@]1(C)CC[C@@]1(C)CCC(C(C)C)=C12.CC1=C(C)C=C2C(=C1)NC1=C(NC(=O)NC1=O)N2C[C@H](O)[C@H](O)[C@H](O)COP(=O)([O-])[O-].O=O>>[H][C@]12CCC(CO)=C[C@H](O)[C@]1(C)CC[C@@]1(C)CCC(C(C)C)=C12.CC1=C(C)C=C2C(=C1)/N=C1/C(=O)[N-]C(=O)N=C1N2C[C@H](O)[C@H](O)[C@H](O)COP(=O)([O-])[O-].[H]O[H].[H+]
Status: approved, chemically balanced.
Cross-references: MetaCyc RXN-23532

Enzymes curated in Swiss-Prot (1 proteins, 1 organisms):
- Hericium erinaceus (Lion's mane mushroom) (Hydnum erinaceus): eriC, Cytochrome P450 monooxyhenase eriC (A0A1V0QSB7; physiological direction left-to-right; experimental; PMID:31535864)

Literature: PMID:31535864
